Automatic matches of the figure's words to Homo sapiens gene names (unchecked): NFATC2, FOS, FOSL1, CD8A, FOSB, GATA3, HSPD1, JUND, TNF, NFATC1, IFNA1, MAF, IL1B, NOS2, APCS, CD4, CD8B, STAT6, TBX21, TIRAP, NFATC4, JUNB, NFATC3, IL1A, JUN, CD6, NOS3, NOS1, DYNLL1, MYD88, STAT4, TH, LTA, RORC, NFAT5, NFKB1, FOSL2, IL12B, IL13, STAT1, IL12A, IRF6, IRAK1, IRF3, TLR3, TNFRSF1A, TLR4, IL10, IL5, CD300C, IL2, TLR2, IL4, IL6, TLR7

Caption: (B) The bow-tie architecture also exists at the signal transduction level. There are bow-tie structures in the TLR signaling network and adaptive immunity where antigen presenting and recognition is the hub of the network. APCs express a diverse range of receptors to recognize a wide variety of pathogens via PAMPs, etc. Signaling pathways and capturing processes converge into a smaller variety of core processes. For TLRs, only a handful of adaptor proteins and kinases mediate the signaling process that results in diverse responses including cytokine release, transcription, and other events. The innate immune system comprises TLRs and their downstream cascades that form the characteristic shape of the network called a bow-tie, or hour-glass, structure (; ). A wide variety of pathogens and their molecules are represented by much smaller numbers of ligands, called PAMPs, recognized by IL-1R and 10 TLRs (; ). Only a handful of adaptor proteins, such as MyD88, MAL/TIRAP, TRIF, and TRAM, and two primary kinases (TBK1 and IRAK) mediate various responses and trigger massive changes in a broad range of transcription of target genes including secretion of cytokines and chemokines (). MyD88 has special importance as it constitutes a non-redundant core element of the main bow-tie network. Although there are collateral pathways such as MyD88-independent pathway, MyD88 is largely responsible for activation of TLR-mediated responses. Collateral pathways play roles in modulating different responses. This is a versatile architecture that enables organisms to evolutionarily add a new kind of receptor for new molecular signatures that eventually activate TBK1 and IRAK to bring about some responses. This is a bow-tie architecture at the signaling pathway, and exists in a broad range of somatic cells, but most saliently in macrophage and DC. In this bow-tie structure, there are nested bow-tie structures as well as positive feedback loops. For example, NF-κB and TNF form bow-tie structures having extensive input signals and changes in transcription and cytokine production (). Positive feedback loops involving NF-κB play an important role in the dynamics of the immune system in boosting innate immune response. An antigen-processing and presentation process captures a variety of peptides and presents them on MHC-I or MHC-II molecules that are recognized by TCRs. This antigen presentation and recognition part is a critical core process in adaptive immunity. A breach in proper presentation and recognition leads to improper immune reactions such as autoimmune diseases. Details of TLR signaling network are reported elsewhere (K Oda and H Kitano, in preparation).
Paper: Robustness trade-offs and host–microbial symbiosis in the immune system. Hiroaki Kitano, et al. Mol Syst Biol. 2006;2:2006.0022-2006.0022. PMC1681473, Figure 1b
Pathway figure: (B) The bow-tie architecture also exists at the signal transduction level
